MNXR198494: rhamanosyl-N-acetylglucosamyl-undecaprenyl diphosphate O-acetyltransferase (LPS O16 antigen biosynthesis)

Reaction: acetyl-CoA + rhamanosyl-N-acetylglucosamyl-undecaprenyl diphosphate = O-acetyl-rhamanosyl-N-acetylglucosamyl-undecaprenyl diphosphate + CoA
Mass and charge balanced.

The same reaction in each source database:
- ModelSEED rxn09025 (rhamanosyl-N-acetylglucosamyl-undecaprenyl diphosphate O-acetyltransferase (LPS O16 antigen biosynthesis); O16AT): Acetyl-CoA + rhamanosyl-N-acetylglucosamyl-undecaprenyl diphosphate = CoA + O-acetyl-rhamanosyl-N-acetylglucosamyl-undecaprenyl diphosphate
